MNXR116717: RXN-11122.c

Reaction: S-adenosyl-L-homocysteine + pyochelinyl-[PchF non-ribosomal peptide synthase] + H(+) = N-desmethyl-pyochelin-[PchF non-ribosomal peptide synthase] + S-adenosyl-L-methionine
Mass and charge balanced.
Compounds:
- S-adenosyl-L-homocysteine (MNXM1102167; chebi:57856), C14H20N6O5S, charge 0, SMILES NC1=NC=NC2=C1N=CN2[C@@H]1O[C@H](CSCC[C@H]([NH3+])C(=O)[O-])[C@@H](O)[C@H]1O
- pyochelinyl-[PchF non-ribosomal peptide synthase] (MNXM11168; metacycM:Pyochelinyl-PchF), C28H39N5O10PS3*2, charge -1, SMILES [*]N[C@@H](COP(=O)([O-])OCC(C)(C)[C@@H](O)C(=O)NCCC(=O)NCCSC(=O)[C@@H]1CS[C@H]([C@H]2CSC(C3=CC=CC=C3O)=N2)N1C)C([*])=O
- H(+) (MNXM1; mnx:PROTON), H, charge 1, SMILES [H+]
- N-desmethyl-pyochelin-[PchF non-ribosomal peptide synthase] (MNXM11167; metacycM:N-desmethyl-pyochelin-PchF), C27H37N5O10PS3*2, charge -1, SMILES [*]N[C@@H](COP(=O)([O-])OCC(C)(C)[C@@H](O)C(=O)NCCC(=O)NCCSC(=O)[C@@H]1CS[C@H]([C@H]2CSC(C3=CC=CC=C3O)=N2)N1)C([*])=O
- S-adenosyl-L-methionine (MNXM1363767; chebi:59789), C15H23N6O5S, charge 1, SMILES C[S+](CC[C@H]([NH3+])C(=O)[O-])C[C@H]1O[C@@H](N2C=NC3=C2N=CN=C3N)[C@H](O)[C@@H]1O

The same reaction in each source database:
- MetaCyc RXN-11122: S-adenosyl-L-methionine + N-desmethyl-pyochelin-[PchF non-ribosomal peptide synthase] => pyochelinyl-[PchF non-ribosomal peptide synthase] + S-adenosyl-L-homocysteine + H+
- ModelSEED rxn21414 (RXN-11122.c): S-Adenosyl-L-methionine + CPD-12090 = S-Adenosyl-homocysteine + H+ + CPD-12091
